Pathway: D-glycero-D-manno-heptose 7-phosphate biosynthesis
Organism: Pseudomonas putida (strain ATCC 700007 / DSM 6899 / JCM 31910 / BCRC 17059 / LMG 24140 / F1)

Class: Carbohydrate biosynthesis

Sub-pathway: D-glycero-alpha-D-manno-heptose 7-phosphate and D-glycero-beta-D-manno-heptose 7-phosphate from sedoheptulose 7-phosphate
Step 1 of 1: Phosphoheptose isomerase, gene gmhA (Pput_4401), UniProt A5W8R3, EC 5.3.1.28
  2 D-sedoheptulose 7-phosphate = D-glycero-alpha-D-manno-heptose 7-phosphate + D-glycero-beta-D-manno-heptose 7-phosphate [RHEA:27489]
  Cofactors: Zn(2+)
  Location: Cytoplasm
  Function: Catalyzes the isomerization of sedoheptulose 7-phosphate in D-glycero-D-manno-heptose 7-phosphate.
  Evidence for the pathway: by sequence model
